isochorismate lyase
Rhea reaction RHEA:27874

Enzyme classification: EC 4.2.99.21, isochorismate lyase
Equation: isochorismate = salicylate + pyruvate
Left side:
- isochorismate [isochorismate(2−)]: CHEBI:29780; formula C10H8O6, charge -2; SMILES C=C(O[C@H]1C=CC=C(C(=O)[O-])[C@@H]1O)C(=O)[O-]
Right side:
- salicylate: CHEBI:30762; formula C7H5O3, charge -1; SMILES O=C([O-])c1ccccc1O
- pyruvate: CHEBI:15361; formula C3H3O3, charge -1; SMILES CC(=O)C(=O)[O-]
Reaction SMILES (left to right): C=C(O[C@H]1C=CC=C(C(=O)[O-])[C@@H]1O)C(=O)[O-]>>O=C([O-])C1=C(O)C=CC=C1.CC(=O)C(=O)[O-]
Status: approved, chemically balanced.
Gene Ontology function: GO:0043904 isochorismate pyruvate lyase activity
Cross-references: MetaCyc RXN-1981; KEGG R06602

Enzymes curated in Swiss-Prot (5 proteins, 5 organisms):
- Mycobacterium tuberculosis (strain ATCC 25618 / H37Rv): mbtI, Salicylate synthase (P9WFX1; experimental; PMID:16923875, PMID:17240979, PMID:20512795)
- Pseudomonas aeruginosa (strain ATCC 15692 / DSM 22644 / CIP 104116 / JCM 14847 / LMG 12228 / 1C / PRS 101 / PAO1): pchB, Isochorismate pyruvate lyase (Q51507; experimental; PMID:11937513, PMID:16248620, PMID:19432488, PMID:21751784)
- Mycobacterium bovis (strain ATCC BAA-935 / AF2122/97): mbtI, Salicylate synthase (Q7TYQ1; by similarity)
- Mycobacterium tuberculosis (strain CDC 1551 / Oshkosh): mbtI, Salicylate synthase (P9WFX0; by similarity)
- Mycolicibacterium paratuberculosis (strain ATCC BAA-968 / K-10) (Mycobacterium paratuberculosis): mbtI, Salicylate synthase (Q73XV3; by similarity)

Literature: PMID:16030197, PMID:21504201, PMID:17240979, PMID:16923875, PMID:21751784, PMID:16036918, PMID:7500944, PMID:20512795, PMID:21823653, PMID:22970849
